An enzyme class
Reactions measured:
- ATP + L-Threonine + tRNA(Thr) <-> Diphosphate + AMP + L-Threonyl-tRNA(Thr)

EC 6.1.1.3, threonine---tRNA ligase (SABIO-RK enzyme)
Other names: L-threonine:tRNAThr ligase (AMP-forming); threonyl-tRNA synthetase; threonyl-transfer ribonucleate synthetase; threonyl-transfer RNA synthetase; threonyl-transfer ribonucleic acid synthetase; threonyl ribonucleic synthetase; threonine-transfer ribonucleate synthetase; threonine translase; threonyl-tRNA synthetase; TRS
Class: Ligases > Forming carbon-oxygen bonds > Ligases forming aminoacyl-tRNA and related compounds